Frizzled receptors reduce inflammation
The Wnt/β-Catenin Signaling Pathway Controls the Inflammatory Response in Infections Caused by Pathogenic Bacteria. Octavio Silva-García, et al. Mediators Inflamm. 2014;2014:310183. PMC4127235, F4

Frizzled receptors reduce inflammation. In epithelial cells and macrophages, Mycobacterium tuberculosis induces NF-κB-dependent expression of IL-8, TNFα, and IFNγ (left panel) through TLR signaling. In turn, TNFα and IFNγ stimulation increases Fzd1, Wnt6, and Wnt5a expression at the membrane cell surface (middle panel). Finally, the binding of Wnt3a, Wnt5a, or Wnt6 to Fzd1 (right panel) induces stabilization of β-catenin, inhibiting the NF-κB pathway. This interaction of β-catenin with NF-κB decreases the expression of proinflammatory molecules such as TNFα.
